Reaction: a proteinogenic amino acid (MNXM1075) + Protein-With-C-Terminal-Pro (MNXM744314) = Lysosomal-PX-Carboxypeptidase-Substrates (MNXM1091471) + H2O (WATER)
Not balanced or not checked.
Compounds:
- a proteinogenic amino acid (MNXM1075; metacycM:Amino-Acids-20), C2H4NO2*, charge 0, SMILES [*][C@H]([NH3+])C(=O)[O-]
- Protein-With-C-Terminal-Pro (MNXM744314; seedM:cpd36897), C7H10N2O3*2, charge 0, SMILES [*][NH2+][C@H]([*])C(=O)N1CCCC1C(=O)[O-]
- Lysosomal-PX-Carboxypeptidase-Substrates (MNXM1091471; seedM:cpd37127), C9H12N3O4*3, charge 0, SMILES [*][NH2+][C@H]([*])C(=O)N1CCCC1C(=O)N[C@@H]([*])C(=O)[O-]
- H2O (WATER; mnx:WATER), H2O, charge 0, SMILES [H]O[H]

The same reaction in each source database:
- ModelSEED: H2O + Lysosomal-PX-Carboxypeptidase-Substrates = Amino-Acids-20 + Protein-With-C-Terminal-Pro

Names: lysosomal Pro-Xaa carboxypeptidase
EC numbers: 3.4.16.2 (lysosomal Pro-Xaa carboxypeptidase)
Source identifiers: ModelSEED rxn45988
MetaNetX MNXR186625
